Curated chemical-gene interactions, Comparative Toxicogenomics Database
Organism: Oryctolagus cuniculus

The compound results in decreased activity of protein:
- ALOX5 (PMID 2724698)

Compound: 2,3,5-trimethyl-6-(12-hydroxy-5,10-dodecadiynyl)-1,4-benzoquinone (MeSH C036837)
